ent-yahazunol, moserinol  biosynthetic gene cluster from Neoarthrinium moseri strain CBS 164.80 (MIBiG BGC0003362)

Organism: Neoarthrinium moseri strain CBS 164.80 (NCBI taxon 1658444)
Biosynthetic class: terpene, Sesquiterpene (precursor FPP; prenyltransferases mosC; synthases or cyclases mosB)
Locus: NW_026055164, positions 259950-270410. Evidence linking the locus to the compound: Heterologous expression [doi:10.1038/s41467-024-48771-7]; Correlation of genomic and metabolomic data [doi:10.1038/s41467-024-48771-7]
Annotation: completeness complete, quality questionable.

Compounds
- ent-yahazunol: C21H32O3, 332.2351 Da; SMILES O[C@]1(C)CC[C@]2([H])[C@@](CCCC2(C)C)(C)[C@@]1([H])CC3=CC(O)=CC=C3O; structure evidence: Mass spectrometry [doi:10.1038/s41467-024-48771-7]
- moserinol : C21H32O3, 332.2351 Da; SMILES O[C@@]1(C)CC[C@]2([H])[C@@](CCCC2(C)C)(C)[C@@]1([H])CC3=CC(O)=CC=C3O; bioactivity: Antibiotic (antibacterial); structure evidence: Mass spectrometry [doi:10.1038/s41467-024-48771-7]

Annotated genes
- mosB (XP_049167926.1): Pyr4-family terpene cyclase
- mosC (XP_049167927.1): UbiA-like prenyltransferase
- mosD (XP_049167928.1): FAD-dependent monooxygenase
- mosA (XP_049167925.1): FAD-dependent monooxygenase
- mosE (XP_049167929.1): acetyltransferase

Enzyme order: mosC, mosB, mosD => ent-yahazunol; moserinol [doi:10.1038/s41467-024-48771-7]

References: doi:10.1038/s41467-024-48771-7